Organism: Homo sapiens
Source: PhosphoSitePlus regulatory sites

Modified sites with a known effect (2):
- Y504 phosphorylation: APIPSVPyAPFAAIL | function: activity, induced; intracellular localization; enzymatic activity, induced; phosphorylation | process: cell cycle regulation; apoptosis, altered; cell growth, induced; cell differentiation, induced; signaling pathway regulation; transcription, altered | note: regulates the ADP-P2Y12-PI3K-Rap1 pathway; neurite growth | PMID 10318861; 12734187; 15320955; 18957052; 20581864; 21876762; 24396067; 28790195; 30567575; 32296045
- Y554 phosphorylation: KNKHMLAyMQLLEDY | function: molecular association, regulation; enzymatic activity, induced | protein binding: CDC25A (induced) | note: induces Rap1, LFA1 and IL3 activation | PMID 32873726

Protein: RAPGEF1 (Rap guanine nucleotide exchange factor 1)
Protein type: GEF; GEF, Ras; Motility/polarity/chemotaxis
UniProt: Q13905
